Hfe: innate immunity interactions
Curated in InnateDB. Organism: Mus musculus.

- Stat4 interacts with Hfe (transcriptional regulation; Hfe dna). chromatin immunoprecipitation array, CD4-positive helper T cell, PMID 19710469